EC 1.1.1.284: S-(hydroxymethyl)glutathione dehydrogenase (BRENDA) (part 2 of 11)
Names used in Homo sapiens: ADH3 [Sanghani 2002a, Staab 2008a, Staab 2008b, Staab 2009]; c-ADH [Sanghani 2002a]; class III alcohol dehydrogenase [Sanghani 2002a, Jelski 2008, Jelski 2007]; EC 1.2.1.1 (formerly, part transferred) [Sanghani 2002a]; FDH (incorrect) [Sanghani 2002a]; formaldehyde dehydrogenase (incorrect) [Sanghani 2002a]; formaldehyde dehydrogenase (glutathione) (incorrect) [Sanghani 2002a]; formic dehydrogenase (incorrect) [Sanghani 2002a]; GD-FAlDH [Sanghani 2002a]; Glutathione-dependent formaldehyde dehydrogenase (incorrect) [Sanghani 2002a]; GS-FDH (incorrect) [Sanghani 2002a]; NAD- and glutathione-dependent formaldehyde dehydrogenase [Sanghani 2002a]; NAD-dependent formaldehyde dehydrogenase [Sanghani 2002a]; NAD-linked formaldehyde dehydrogenase (incorrect) [Sanghani 2002a]; Glutathione-dependent formaldehyde dehydrogenase [Sanghani 2002b, Sanghani 2006, Staab 2008b]; FDH [Sanghani 2006]; ADH III [Jelski 2008, Jelski 2007]; class III ADH [Jelski 2008, Jelski 2007]; alcohol dehydrogenase 3 (exhibits dual function as S-nitrosoglutathione reductase and glutathione-dependent formaldehyde dehydrogenase) [Staab 2008a]; GSNO reductase [Staab 2008a, Staab 2008b]; GSNOR [Staab 2008a, Que 2009, Sanghani 2009, Fontana 2019, Barnett 2018]; S-nitrosoglutathione reductase [Staab 2008a, Staab 2008b, Que 2009, Sanghani 2009, Fontana 2019, Barnett 2018]; alcohol dehydrogenase 3 [Staab 2008b, Staab 2009]; formaldehyde dehydrogenase [Staab 2008b]; carbonyl reductase 1 [Bateman 2008]; CBR1 [Bateman 2008]; ADH5 [Fontana 2019, Barnett 2018]; alcohol dehydrogenase class-3 (UniProt) [Fontana 2019]

Protein in Arabidopsis thaliana: studied in [Fernandez 1997, Sakamoto 2002, Achkor 2003, Martinez 2006, Espunya 2006, Staab 2008b, Lee 2008, Frungillo 2013]; At5g43940 (Q0WM36) [Leterrier 2011]; HOT5 (F4K7D6) [Ventimiglia 2020, Lindermayr 2018]; ADH2 (Q96533) [Zhang 2021, Jahnova 2019]
Natural substrates and products in Arabidopsis thaliana: formaldehyde + glutathione + NAD+ -> S-formylglutathione + NADH + H+ (main enzymatic system responsible for the formaldehyde elimination) [Fernandez 1997]; S-nitrosoglutathione + NADH -> GSH + NAD+ + NO (the enzyme provides a defense mechanism against nitrosative stress, enzymatic pathway that modulates the bioactivity and toxicity of NO) [Sakamoto 2002]; S-(hydroxymethyl)glutathione + NAD+ -> S-formylglutathione + NADH + H+ (essential role in formaldehyde detoxifcation) [Achkor 2003]; S-nitrosoglutathione + NADH -> ? + NAD+ [Frungillo 2013, Leterrier 2011]; alcohol dehydrogenase 3, ADH3, acts as S-nitrosylglutathione reductase catalyzing the NADH-dependent reduction of S-nitrosoglutathione to GSSG and NH3, but also shows detoxification of formaldehyde catalyzing the formation of S-formylglutathione from formaldehyde and GSH [Leterrier 2011]; S-nitrosoglutathione + NADPH + H+ => GSSG + ammonia + NADP+ [Ventimiglia 2020]; S-nitrosoglutathione + NAD(P)H + H+ => GSSG + ammonia + NAD(P)+ [Lindermayr 2018]; in the dehydrogenase mode, GSNOR using NAD+ as a coenzyme the oxidation of S-hydroxymethylglutathione (HMGSH), spontaneously formed from formaldehyde and glutathione to S-formylglutathione, which is further hydrolyzed to glutathione and formate by S-formylglutathione hydrolase. In the reductase mode, GSNOR catalyzes the reduction of S-nitrosoglutathione (GSNO) using NADH to an unstable intermediate N-hydroxysulfinamide (GSNHOH). Depending on the local concentration of GSH, GSNHOH is either decomposed to glutathione disulfide (GSSG) and hydroxylamine at high GSH levels, or at low GSH levels spontaneously converts to glutathione sulfinamid (GSONH2), which can be hydrolyzed to glutathione sulfinic acid (GSOOH) and ammonia. Another factor involved in the regulation of GSNO turnover is the accessibility of NADH, a co-substrate in the reduction of GSNO [Jahnova 2019]; S-(hydroxymethyl)glutathione + NAD+ -> S-formylglutathione + NADH + H+ [Jahnova 2019]; S-nitrosoglutathione + NADH + H+ => GSSG + ammonia + NAD+ [Jahnova 2019]
Substrates and products in Arabidopsis thaliana: formaldehyde + glutathione + NAD+ -> S-formylglutathione + NADH + H+ [Fernandez 1997]; S-(hydroxymethyl)glutathione + NAD+ -> S-formylglutathione + NADH + H+ [Sakamoto 2002, Achkor 2003]; S-nitrosoglutathione + NADH -> GSH + NAD+ + NO [Sakamoto 2002, Martinez 2006]; 12-hydroxydodecanoic acid + glutathione + NAD+ -> S-(11-carboxy)undecanylglutathione + NADH [Achkor 2003]; cinnamyl alcohol + glutathione + NAD+ -> S-cinnamylglutathione + NADH [Achkor 2003]; farnesol + glutathione + NAD+ -> S-farnesylglutathione + NADH [Achkor 2003]; geraniol + glutathione + NAD+ -> S-geranylglutathione + NADH [Achkor 2003]; formaldehyde + glutathione + NAD+ => S-formylglutathione + NADH + H+ [Espunya 2006]; S-nitrosoglutathione + NADH + H+ -> ? [Lee 2008]; plant GSNOR catalyzes the oxidation of HMGSH, geraniol, cinnamyl alcohol, omega-hydroxyfatty acids, and aliphatic alcohols with chains longer than four carbons, to corresponding aldehydes using NAD+ as a coenzyme. Short-chain alcohols, e.g. ethanol and propanol, are not enzyme substrates. In the reductase mode, plant GSNOR preferentially catalyzes the reduction of GSNO, while reactions with either aliphatic or aromatic aldehydes are insignificant [Jahnova 2019]
Cofactors in Arabidopsis thaliana: NAD+ [Fernandez 1997, Sakamoto 2002, Achkor 2003, Martinez 2006, Espunya 2006, Staab 2008b]; NADH [Lee 2008, Frungillo 2013, Leterrier 2011, Lindermayr 2018, Jahnova 2019]; NADP+ [Ventimiglia 2020]; NADPH [Ventimiglia 2020, Lindermayr 2018]; GSNOR cannot use NADPH in the reduction of GSNO [Jahnova 2019]
Metals and ions in Arabidopsis thaliana: Zn2+ (required) [Ventimiglia 2020]; Zn2+ (the enzyme is a homodimer coordinating two zinc atoms per subunit) [Lindermayr 2018]
Inhibitors (-) in Arabidopsis thaliana: strong oxidizing agents are capable of reducing Arabidopsis thaliana GSNOR activity. Plant systems reversibly inhibit their GSNOR activity in response to oxidative radicals [Ventimiglia 2020]; NO (GSNOR1 activity decreases in response to NO donors) [Ventimiglia 2020]; oxidative post-translationally modification of GSNOR inhibits the activity of the enzyme suggesting a direct crosstalk between reactive oxygen species (ROS)- and reactive nitrogen species (RNS)-signaling [Lindermayr 2018]; peroxynitrite (treatment of AtGSNOR with peroxynitrite, known as tyrosine nitrating agent, modifies this enzyme and inhibits its activity) [Lindermayr 2018]; GSNOR enzymatic activity, but not gene expression, is inhibited by the nitrogen assimilatory pathway via post-transcriptional S-nitrosation, preventing any scavenging of GSNO [Jahnova 2019]; NO (susceptibility of the enzymatic activity to NO donors in vitro and its subsequent restoration after treatment with reducing agent dithiothreitol (DTT)) [Jahnova 2019]
KM in Arabidopsis thaliana: 0.003 mM for farnesol (pH 10, 25°C) [Achkor 2003]; 0.007 mM for S-hydroxymethylglutathione (pH 8, 25°C) [Achkor 2003]; 0.0077 mM for farnesol (pH 7.5, 25°C) [Achkor 2003]; 0.8 mM for geraniol (pH 10, 25°C) [Achkor 2003]; 3.5 mM for cinnamyl alcohol (pH 10, 25°C) [Achkor 2003]; 4.7 mM for 12-Hydroxydodecanoic acid (pH 10, 25°C) [Achkor 2003]; 22 mM for cinnamyl alcohol (pH 7.5, 25°C) [Achkor 2003]
kcat in Arabidopsis thaliana: 0.1 s-1 for farnesol (pH 7.5, 25°C) [Achkor 2003]; 2.1 s-1 for farnesol (pH 10, 25°C) [Achkor 2003]; 5.4 s-1 for cinnamyl alcohol (pH 7.5, 25°C) [Achkor 2003]; 5.6 s-1 for 12-Hydroxydodecanoic acid (pH 10, 25°C) [Achkor 2003]; 20 s-1 for geraniol (pH 10, 25°C) [Achkor 2003]; 20.33 s-1 for cinnamyl alcohol (pH 10, 25°C) [Achkor 2003]; 22.5 s-1 for S-(hydroxymethyl)glutathione (pH 8, 25°C) [Achkor 2003]
Specific activity in Arabidopsis thaliana: 15 µmol/min/mg [Achkor 2003]; 0.006 µmol/min/mg (antisense cell culture, nutritional stress conditions, pH 7.2, 25°C) [Frungillo 2013]; 0.02 µmol/min/mg (antisense cell culture, optimal growth conditions, pH 7.2, 25°C) [Frungillo 2013]; 0.029 µmol/min/mg (wild-type cell culture, nutritional stress conditions, pH 7.2, 25°C) [Frungillo 2013]; 0.043 µmol/min/mg (wild-type cell culture, optimal growth conditions, pH 7.2, 25°C) [Frungillo 2013]; 0.117 µmol/min/mg (overexpressing cell culture, nutritional stress conditions, pH 7.2, 25°C) [Frungillo 2013]; 0.566 µmol/min/mg (overexpressing cell culture, optimal growth conditions, pH 7.2, 25°C) [Frungillo 2013]
Function in Arabidopsis thaliana: physiological function (importance of ADH3 in formaldehyde resistance. Mutants with modified ADH3 expression seem incapable of detecting intracellular changes in the GSH pool) [Staab 2008b]; physiological function (importance of GSNOR-regulated NO homeostasis to abiotic stress and plant development. GSNOR affects intracellular NO/nitrosation levels) [Lee 2008]; malfunction (S-nitrosothiols content and nitric oxide emission in Arabidopsis thaliana cell suspension cultures of wild-type and GSNOR overexpressing or antisense transgenic lines, grown under optimal conditions and under nutritional stress, overview. Overexpressing cells have the lowest S-nitrosothiols and nitric oxide levels and antisense cells the highest, hile under stress, this pattern is reversed. mitochondrial changes and phenotypes, overview) [Frungillo 2013]; physiological function (the enzyme has an important role in the metabolism of S-nitrosothiols and in the modulation of nitric oxide-mediated processes, post-transcriptional regulation, overview) [Frungillo 2013]; malfunction (mutation of AtGSNOR1 modulates the level of cellular S-nitrosylglutathione formation and turnover, which appears to regulate multiple forms of plant disease resistance. GSNOR gene knockout mutant par2 is resistant to the herbicide paraquat, which acts by inducing the production of superoxide and hydrogen peroxide) [Leterrier 2011]; metabolism (S-nitrosylglutathione metabolism in plant cells and its regulation by GSNO reductase, overview) [Leterrier 2011]; physiological function (GSNOR activity is necessary for normal development and fertility under optimal growth conditions. The GSNOR gene is regulated by wounding and salicylic acid) [Leterrier 2011]; evolution (S-nitrosoglutathione reductase (GSNOR) is highly conserved enzyme amongst eukaryotes and prokaryotes. It is a member of the class III alcohol dehydrogenase family) [Ventimiglia 2020]; malfunction (GSNOR knockout mutated plants often display a stunted growth phenotype in all structures, and exhibit a pre-induced protective effect against oxidative stressors, as well as an improved immune response associated with NO accumulation in roots. GSNOR knockout strains display reduced primary root growth under high iron conditions, but relatively no change is observed in wild-type seedlings. Plant systems reversibly inhibit their GSNOR activity in response to oxidative radicals) [Ventimiglia 2020]; metabolism (along with its more stable NO donor, S-nitroso-glutathione (GSNO), formed by NO non-enzymatically in the presence of glutathione (GSH), NO is a redox-active molecule capable of mediating target protein cysteine thiols through the post translational modification, S-nitrosation. S-nitroso-glutathione reductase (GSNOR) thereby acts as a mediator to pathways regulated by NO due to its activity in the irreversible reduction of GSNO to oxidized glutathione (GSSG) and ammonia. GSNOR is thought to be pleiotropic and often acts by mediating the cellular environment in response to stress conditions. Under optimal conditions its activity leads to growth by transcriptional upregulation of the nitrate transporter, NRT2.1, and through its interaction with phytohormones like auxin and strigolactones associated with root development. GSNOR is required in times of iron toxicity. Mechanism for control of the nitrogen assimilation pathway. GSNOR activity is thought to increase NRT2.1 and nitrate reductase (NR) function thereby leading to eventual increases in NO levels, which are ultimately thought to have an inhibitory effect on GSNOR) [Ventimiglia 2020]
Function in Arabidopsis thaliana: physiological function (S-nitrosoglutathione reductase (GSNOR) is capable of the NADH-dependent reduction of GSNO to glutathione disulfide (GSSG), the oxidized form of GSH, and ammonium (NH3). It has been originally identified in plants as a glutathione-dependent formaldehyde dehydrogenase (FALDH), and a member of the class III alcohol dehydrogenase family, where the primary substrate is hemithioacetal S-hydroxymethylglutathione (HMGSH), which is formed in an oxidizing environment through the favorable reaction of formaldehyde and GSH, using a catalytic zinc, and in the presence of the coenzyme NAD+. The redox-active enzyme acts in the homeostasis of S-nitrosothiols (SNOs) and is capable of regulating many cellular processes in that manner. Role of GSNOR in root development, overview. Although it is expressed within many plant tissues, GSNOR is thought to be localized in the phloem and xylem parenchyma cells of the vasculature, capable of regulating NO levels throughout the plant. GSNOR activity is related to NO production. Auxin is an important hormone capable of mediating cellular growth in concert with GSNOR. Auxin signalling is specifically relevant when considering the growth of root structures in response to GSNO levels, where a mechanism has been identified to regulate TIR1, a nuclear F-box protein and the auxin receptor. At increased GSNO levels, and thereby reduced GSNOR activity, S-nitrosation of TIR1 receptor is thought to increase its affinity for auxin and in turn increase transcription of target proteins. GSNOR may play a role in controlling strigolactones (SL) induced primary root elongation) [Ventimiglia 2020]; evolution (GSNOR belongs to the class III alcohol dehydrogenase family) [Lindermayr 2018]; malfunction (the gsnor-ko plants contain elevated amount of low and high molecular weight S-nitrosothiols (SNO) indicating that GSNOR activity controls the level of both GSNO and indirectly protein-SNOs. GSNOR deficiency has been shown to cause pleiotropic plant growth defects, impaired plant disease responses, heat sensitivity, and resistance to cell death. Oxidative post-translationally modification of GSNOR inhibits the activity of the enzyme suggesting a direct crosstalk between ROS- and RNS-signaling, regulatory effects of reactive oxygen species (ROS) on GSNOR, overview. Physiological function of ROS-dependent inhibition of GSNOR) [Lindermayr 2018]; metabolism (S-(hydroxymethyl)glutathione dehydrogenase is involved in the S-nitrosothiol metabolism and GSNO degrading) [Lindermayr 2018]
Function in Arabidopsis thaliana: cysteine residues are targets for reversible and irreversible redox-modifications and play an important role in redox signaling. GSNOR is remarkably cysteine rich. In total plant GSNORs have 14 to 16 cysteine residues. Thirteen of them are highly conserved within plant GSNORs. Three of them (Cys10, Cys271, Cys370) are located on the protein surface making them directly accessible for post-translational modifications. Moreover, three cysteine residues (Cys47, Cys177, Cys271) are located in the substrate binding site, where Cys47 and Cys177 are coordinating the catalytic Zn2+ together with His69 and a water molecule. The structural Zn2+ is coordinated by Cys99, Cys102, Cys105, and Cys113. Accessibility and physico-chemical features of cysteine residues define their redox-reactivity and the 3-dimensional structure of GSNOR allows to identifying such surface-exposed, redox-sensitive cysteine residues. But the Arabidopsis GSNOR has neither intermolecular nor intramolecular redox-sensitive disulfide bridges. Cysteine residues (Cys47, Cys177, Cys271) are located in the substrate binding site where Cys47 and Cys177 are involved in coordinating the catalytic Zn2+. Especially these two cysteine residues are sensitive to oxidation, whereas Cys271 localized in the NAD+ cofactor binding site is resistant to H2O2 induced oxidation [Lindermayr 2018]; physiological function (nitric oxide radical (radical NO) acts as signaling molecule in plants being involved in diverse physiological processes such as germination, root growth, stomata closing and response to biotic and abiotic stress. S-Nitrosoglutathione (GSNO) is the storage and transport form of radical NO and has a very important function in radical NO signaling since it can transfer its radical NO moiety to other proteins (trans-nitrosylation). The level of GSNO and thus the level of S-nitrosylated proteins are regulated by GSNO-reductase (GSNOR). In this way, this enzyme regulates the S-nitrosothiol levels and plays a balancing role in fine-tuning radical NO signaling) [Lindermayr 2018]; malfunction (increased NO content is involved in NH4+ inhibition of root growth. GSNOR overexpression improves root tolerance to NH4+, phenotypes, overview. Loss of GSNOR further induces NO accumulation, increases SNO1/SOS4 activity, and reduces K+ levels in root tissue, enhancing root growth sensitivity to NH4+. NO contributes to NH4+-inhibited K+ absorption in Arabidopsis at least partly via enhanced SNO1/SOS4 activity. The NH4+-induced GSNOR protein accumulation is abolished in the VTC1- (vitamin C1) defective mutant vtc1-1, which is hypersensititive to NH4+ toxicity. GSNOR overexpression enhances vtc1-1 root tolerance to NH4+) [Zhang 2021]
Function in Arabidopsis thaliana: physiological function (induction of S-nitrosoglutathione reductase protects root growth from ammonium toxicity by regulating potassium homeostasis in Arabidopsis thaliana. GSNOR negatively regulates ammonium-mediated NO accumulation and K+ imbalance, Arabidopsis thaliana GSNOR is a master regulator of the intracellular NO level) [Zhang 2021]; evolution (GSNOR is evolutionarily conserved, it is reclassified as S-(hydroxymethyl)glutathione dehydrogenase (EC 1.1.1.284). FALDH and ADH3 are identical enzymes. GSNOR also is a Zn-dependent medium-chain class III alcohol dehydrogenase (ADH3, EC 1.1.1.1). GSNOR also is glutathione-dependent formaldehyde dehydrogenase (FALDH, EC 1.2.1.1). Eukaryotic GSNORs are highly conserved and unusually cysteine-rich proteins) [Jahnova 2019]; malfunction (Arabidopsis thaliana plants overexpressing the GSNOR gene exhibit increased nitrate reductase (NR) activity, conversely, GSNOR mutant plants show a significant decrease in NR activity. GSNOR enzymatic activity, but not gene expression, is inhibited by the nitrogen assimilatory pathway via post-transcriptional S-nitrosation, preventing any scavenging of GSNO. Enzymatic activity of GSNOR is essential for the acclimation of Arabidopsis thaliana plants to high temperature, since HOT5 mutants, plants with defect GSNOR gene, are more sensitive to high temperature as a consequence of disturbed homeostasis of S-nitrosothiols and NO-derived ROS signaling pathways. Enzyme mutant Nox1 is an NO overproducing plant with higher levels of L-arginine and L-citrulline, while mutant Gsnor1-3 is a plant with reduced GSNOR activity with higher levels of NO, S-nitrosothiols, and nitrate. Gsnor1-3 mutant Arabidopsis thaliana plants with a high S-nitrosothiols level show an increased selenite tolerance. high NO level, due to the reduced GSNOR activity, increases sensitivity under mild stress conditions, while it supports tolerance under severe stress conditions. Gsnor1-3 mutant plants with a high S-nitrosothiols level show an increased selenite tolerance) [Jahnova 2019]; physiological function (S-nitrosoglutathione reductase (GSNOR) is the master regulator of protein S-nitrosation in plant NO signaling. GSNOR functions are mediated by its enzymatic activity, which catalyzes irreversible GSNO conversion to oxidized glutathione within the cellular catabolism of nitric oxide. GSNOR is involved in the maintenance of balanced levels of reactive nitrogen species and in the control of cellular redox state. Multiple functions of GSNOR in plant development via NO-dependent and -independent signaling mechanisms and in plant defense responses to abiotic and biotic stress conditions. It is the key enzyme of the regulation of S-nitrosation and formaldehyde detoxification. Via removing GSNO, GSNOR plays a critical role in the metabolism of RNSs, in the homeostasis of intracellular levels of NO and in control of the trans-nitrosation equilibrium between S-nitrosylated proteins and GSNO, the most common low-molecular weight S-nitrosothiol. In trans-nitrosation reactions, the nitroso group is transferred among thiols on proteins and low-molecular weight peptides. GSNO reduction by GSNOR is an irreversible reaction, and the products can no longer nitrosate cellular proteins. GSNOR is a cytosolic enzyme that catalyzes the NADH-dependent reduction of GSNO, leading to the formation of glutathione disulfide (GSSG) and ammonium. GSNOR also is glutathione-dependent formaldehyde dehydrogenase (FALDH, EC 1.2.1.1). The proper substrate for FALDH is the hemithioacetal S-hydroxymethylglutathione (HMGSH), formed nonenzymatically from formaldehyde and glutathione. The enzyme is reclassified as S-(hydroxymethyl)glutathione dehydrogenase. Enzyme reactions overview. Since GSNOR cannot use NADPH in the reduction of GSNO, it is controlled by NADH availability and increasing levels of NADH are proposed to trigger the GSNO reduction. GSNOR enzymes themselves produce NADH in the process of the oxidation of formaldehyde, formaldehyde likely triggers the reduction of GSNO, regulation of the enzyme, overview. Regulation of GSNOR activity through S-nitrosation of conserved cysteines is observed in Arabidopsis thaliana plants. GSNOR activity might be regulated by high levels of NO donors. Changes in GSNOR levels have an influence on the activities of mitochondrial complex I, external NADH dehydrogenase, alternative oxidase and uncoupling protein. GSNOR modulates the activity of the mitochondrial respiratory chain through controlling NO/SNO homeostasis under physiological conditions and under nutritional stress. Regulatory mechanisms of GSNOR in protein denitrosation on the intersection of signaling pathways of ROSs and RNSs. GSNOR is involved in plant responses to cold and heat stress) [Jahnova 2019]
Expression in Arabidopsis thaliana: GSNOR is not heat induced [Lee 2008]; down-regulated (arsenic causes a significant reduction in roots that is accompanied by oxidative stress, but the GSNOR activity significantly increases with a concomitant rise of NO content) [Leterrier 2011]; in wild-type Arabidopsis exposed to heat stress, the GSNOR protein expression is similar in both control and heat-stressed wild-type leaves [Leterrier 2011]; down-regulated (response to highly nitrosative and oxidative conditions its activity is often downregulated, possibly through an S-nitrosation site on GSNOR at Cys271) [Ventimiglia 2020]; up-regulated (GSNOR is thought to be upregulated under iron deficient conditions. Fe-deficiency leads to NO, GSNO, and GSH decrease leading to changes in growth probably regulated by GSNOR localized in the phloem) [Ventimiglia 2020]; in Arabidopsis, the GSNOR gene is regulated by wounding and salicylic acid, although the activity [Lindermayr 2018]; up-regulated (high levels of NH4+ stimulate the accumulation of S-nitrosoglutathione reductase (GSNOR) in roots) [Zhang 2021]; down-regulated (GSNOR gene expression is downregulated in Arabidopsis after wounding) [Jahnova 2019]; GSNOR enzymatic activity, but not gene expression, is inhibited by the nitrogen assimilatory pathway via post-transcriptional S-nitrosation, preventing any scavenging of GSNO. GSNOR activity is modulated in response to altered light conditions, as described for the first time in Arabidopsis thaliana HOT5 mutant plants grown in the dark [Jahnova 2019]; up-regulated (40% increase in GSNOR activity is observed in plants grown in the presence of 0.5 mM arsenate, accompanied with a significant reduction of GSNO content and a significant increase in NO content) [Jahnova 2019]
Localisation in Arabidopsis thaliana: microtubule [Martinez 2006]; mitochondrion [Frungillo 2013]; cytosol [Ventimiglia 2020, Lindermayr 2018, Jahnova 2019]; nucleus [Lindermayr 2018]; modulation of the mitochondrial functionality by GSNOR, using cell suspension cultures with both higher and lower GSNOR levels, is demonstrated in Arabidopsis thaliana plants [Jahnova 2019]
Source tissue in Arabidopsis thaliana: leaf [Martinez 2006, Espunya 2006, Lee 2008, Leterrier 2011, Lindermayr 2018, Jahnova 2019]; root [Martinez 2006, Espunya 2006, Leterrier 2011, Ventimiglia 2020, Lindermayr 2018, Zhang 2021]; epidermis (in root) [Espunya 2006]; mesophyll (in leaf) [Espunya 2006]; vascular system [Espunya 2006]; root (highest ADH 3 levels) [Staab 2008b]; rosette leaf (highest ADH 3 levels) [Staab 2008b]; seed (dried seeds) [Lee 2008]; callus [Frungillo 2013]; cell suspension culture [Frungillo 2013, Jahnova 2019]; flower [Leterrier 2011, Lindermayr 2018]; gene expression of GSNO reductase during Arabidopsis thaliana development in different tissues, detaled overview [Leterrier 2011]; seed [Leterrier 2011]; seedling [Leterrier 2011]; shoot [Leterrier 2011]; GSNOR is thought to be localized in the phloem and xylem parenchyma cells of the vasculature [Ventimiglia 2020]; parenchyma [Ventimiglia 2020]; phloem [Ventimiglia 2020]; root hair [Ventimiglia 2020]; xylem [Ventimiglia 2020]; anther (filaments) [Lindermayr 2018]; the Arabidopsis GSNOR gene is significantly expressed in all organs with the exception of mature pollen [Lindermayr 2018]; petal [Lindermayr 2018]; plant ovary [Lindermayr 2018]; stigma [Lindermayr 2018]
Post-translational modification in Arabidopsis thaliana: S-nitrosylation (the not Zn2+ chelating cysteine residues Cys10, Cys271 and Cys370 of Arabidopsis are targets for S-nitrosylation. Whereas modification of Cys370 seems to promote Snitrosylation of Cys10 and Cys271 by inducing conformational changes that alters the solvent accessibility and electrostatic environment of these cysteine residues. In detail, Snitrosylation of GSNOR slightly changes the solvent accessibility of amino acids from the substrate binding site and/or the dimer interface. Mass spectrometric analysis confirms the presence of monomeric and dimeric S-nitrosylated GSNOR, while unmodified GSNOR exists as dimers) [Lindermayr 2018]; nitrosylation (regulation of GSNOR activity through S-nitrosation of conserved cysteines is observed in Arabidopsis thaliana plants. Mono-, di-, and trinitrosation, which are confirmed by mass spectrometry, lead to subtle changes in enzyme conformation. GSNOR enzymatic activity, but not gene expression, is inhibited by the nitrogen assimilatory pathway via post-transcriptional S-nitrosation, preventing any scavenging of GSNO) [Jahnova 2019]
Variants in Arabidopsis thaliana: E283K (activity compared with the wild type is 33.8% in hot5-1 plants. No significant change in GSNOR activity under heat stress conditions in the wild-type or mutant. Dark-grown seedlings of hot5-1 have a heat-stress phenotype in the dark, despite having apparently reasonable GSNOR activity at this stage) [Lee 2008]; G288R (activity compared with the wild type is 58.8% in hot5-3 plants. No significant change in GSNOR activity under heat stress conditions in the wild-type or mutant. Dark-grown seedlings of hot5-3 have a heat-stress phenotype in the dark, despite having apparently reasonable GSNOR activity at this stage) [Lee 2008]; thermotolerance-defective mutant hot5, which encodes GSNOR. Hot5 missense alleles cannot acclimate to heat as dark-grown seedlings but grow normally and can heat-acclimate in the light. The null alleles cannot heat-acclimate as light-grown plants and have other phenotypes, including failure to grow on nutrient plates, increased reproductive shoots, and reduced fertility. The fertility defect of hot5 is due to both reduced stamen elongation and male and female fertilization defects. The hot5 null alleles show increased nitrate and nitroso species levels, and the heat sensitivity of both missense and null alleles is associated with increased NO species. Heat sensitivity is enhanced in wild-type and mutant plants by NO donors, and the heat sensitivity of hot5 mutants can be rescued by an NO scavenger. An NO-overproducing mutant is also defective in thermotolerance [Lee 2008]; construction of GSNOR knockout plants that exhibit overall reductions in growth where root development, thought to be directly linked to redox activity. The GSNOR knockout mutant contains a pre-induced antioxidant protection system [Ventimiglia 2020]
Subunits in Arabidopsis thaliana: homodimer (2 * 42500, about, sequence calculation) [Lindermayr 2018]; mass spectrometric analysis confirms the presence of monomeric and dimeric S-nitrosylated GSNOR, while unmodified GSNOR exists as dimers [Lindermayr 2018]
Molecular weight in Arabidopsis thaliana: 40000 Da [Lee 2008]
pH optimum in Arabidopsis thaliana: 7.2 (assay at) [Frungillo 2013]
Temperature optimum in Arabidopsis thaliana: 25 °C (assay at) [Frungillo 2013]
Cloning in Arabidopsis thaliana: overexpression in Escherichia coli [Sakamoto 2002]; overexpression in Saccharomyces cerevisiae [Achkor 2003]; gene GSNOR, sequence comparisons [Lindermayr 2018]
Names used in Arabidopsis thaliana: S-nitrosoglutathione reductase [Sakamoto 2002, Staab 2008b, Lee 2008, Frungillo 2013, Leterrier 2011, Ventimiglia 2020, Lindermayr 2018, Zhang 2021, Jahnova 2019]; FALDH [Achkor 2003, Martinez 2006, Espunya 2006, Jahnova 2019]; Glutathione-dependent formaldehyde dehydrogenase [Achkor 2003, Martinez 2006]; GSNO reductase [Martinez 2006, Staab 2008b, Leterrier 2011]; class III alcohol dehydrogenase [Espunya 2006]; glutathione (GSH)-dependent formaldehyde dehydrogenase [Espunya 2006]; ADH3 [Staab 2008b, Jahnova 2019]; alcohol dehydrogenase 3 [Staab 2008b]; GSNOR [Lee 2008, Frungillo 2013, Leterrier 2011, Ventimiglia 2020, Lindermayr 2018, Jahnova 2019]; HOT5 [Lee 2008]; alcohol dehydrogenase class-3 (UniProt) [Jahnova 2019]; AtGSNOR [Jahnova 2019]; HMGSH dehydrogenase [Jahnova 2019]

References:
[Fernandez 1997] Fernandez, M.R.; Biosca, J.A.; Martinez, M.C.; Achkor, H.; Farres, J.; Pares, X. Formaldehyde dehydrogenase from yeast and plant: implications for the general functional and structural significance of class III alcohol dehydrogenase (1997), Adv. Exp. Med. Biol., 414, 373-381.
[Sanghani 2002a] Sanghani, P.C.; Robinson, H.; Bosron, W.F.; Hurley, T.D. Human glutathione-dependent formaldehyde dehydrogenase. Structures of apo, binary, and inhibitory ternary complexes (2002), Biochemistry, 41, 10778-10786.
[Sanghani 2002b] Sanghani, P.C.; Bosron, W.F.; Hurley, T.D. Human glutathione-dependent formaldehyde dehydrogenase. Structural changes associated with ternary complex formation (2002), Biochemistry, 41, 15189-15194.
[Sakamoto 2002] Sakamoto, A.; Ueda, M.; Morikawa, H. Arabidopsis glutathione-dependent formaldehyde dehydrogenase is an S-nitrosoglutathione reductase (2002), FEBS Lett., 515, 20-24.
[Achkor 2003] Achkor, H.; Diaz, M.; Fernandez, M.R.; Biosca, J.A.; Pares, X.; Martinez, M.C. Enhanced formaldehyde detoxification by overexpression of glutathione-dependent formaldehyde dehydrogenase from Arabidopsis (2003), Plant Physiol., 132, 2248-2255.
[Sanghani 2006] Sanghani, P.C.; Davis, W.I.; Zhai, L.; Robinson, H. Structure-function relationships in human glutathione-dependent formaldehyde dehydrogenase. Role of Glu-67 and Arg-368 in the catalytic mechanism (2006), Biochemistry, 45, 4819-4830.
[Martinez 2006] Martinez, M.C.; Diaz, M.; Achkor, H.; Espunya, M.C. Glutathione-dependent formaldehyde dehydrogenase/GSNO reductase from Arabidopsis. Expression pattern and functional implications in phytoremediation and pathogenesis (2006), NATO Sci. Ser. Ser. I, 371, 253-259.
[Espunya 2006] Espunya, M.C.; Diaz, M.; Moreno-Romero, J.; Martinez, M.C. Modification of intracellular levels of glutathione-dependent formaldehyde dehydrogenase alters glutathione homeostasis and root development (2006), Plant Cell Environ., 29, 1002-1011.
[Jelski 2008] Jelski, W.; Zalewski, B.; Szmitkowski, M. The activity of class I, II, III, and IV alcohol dehydrogenase (ADH) isoenzymes and aldehyde dehydrogenase (ALDH) in liver cancer (2008), Digest. Dis. Sci., 53, 2550-2555.
[Jelski 2007] Jelski, W.; Chrostek, L.; Szmitkowski, M. The activity of class I, II, III, and IV of alcohol dehydrogenase isoenzymes and aldehyde dehydrogenase in pancreatic cancer (2007), Pancreas, 35, 142-146.
[Staab 2008a] Staab, C.A.; Alander, J.; Brandt, M.; Lengqvist, J.; Morgenstern, R.; Grafstroem, R.C.; Hoeoeg, J.O. Reduction of S-nitrosoglutathione by alcohol dehydrogenase 3 is facilitated by substrate alcohols via direct cofactor recycling and leads to GSH-controlled formation of glutathione transferase inhibitors (2008), Biochem. J., 413, 493-504.
[Staab 2008b] Staab, C.A.; Hellgren, M.; Hoeoeg, J.O. Medium- and short-chain dehydrogenase/reductase gene and protein families: Dual functions of alcohol dehydrogenase 3: implications with focus on formaldehyde dehydrogenase and S-nitrosoglutathione reductase activities (2008), Cell. Mol. Life Sci., 65, 3950-3960.
[Que 2009] Que, L.G.; Yang, Z.; Stamler, J.S.; Lugogo, N.L.; Kraft, M. S-nitrosoglutathione reductase: an important regulator in human asthma (2009), Am. J. Respir. Crit. Care Med., 180, 226-231.
[Staab 2009] Staab, C.A.; Hellgren, M.; Grafstroem, R.C.; Hoeoeg, J.O. Medium-chain fatty acids and glutathione derivatives as inhibitors of S-nitrosoglutathione reduction mediated by alcohol dehydrogenase 3 (2009), Chem. Biol. Interact., 180, 113-118.
[Bateman 2008] Bateman, R.L.; Rauh, D.; Tavshanjian, B.; Shokat, K.M. Human carbonyl reductase 1 is an S-nitrosoglutathione reductase (2008), J. Biol. Chem., 283, 35756-35762.
[Sanghani 2009] Sanghani, P.C.; Davis, W.I.; Fears, S.L.; Green, S.L.; Zhai, L.; Tang, Y.; Martin, E.; Bryan, N.S.; Sanghani, S.P. Kinetic and cellular characterization of novel inhibitors of S-nitrosoglutathione reductase (2009), J. Biol. Chem., 284, 24354-24362.
[Lee 2008] Lee, U.; Wie, C.; Fernandez, B.O.; Feelisch, M.; Vierling, E. Modulation of nitrosative stress by S-nitrosoglutathione reductase is critical for thermotolerance and plant growth in Arabidopsis (2008), Plant Cell, 20, 786-802.
[Frungillo 2013] Frungillo, L.; de Oliveira, J.F.; Saviani, E.E.; Oliveira, H.C.; Martinez, M.C.; Salgado, I. Modulation of mitochondrial activity by S-nitrosoglutathione reductase in Arabidopsis thaliana transgenic cell lines (2013), Biochim. Biophys. Acta, 1827, 239-247.
[Leterrier 2011] Leterrier, M.; Chaki, M.; Airaki, M.; Valderrama, R.; Palma, J.M.; Barroso, J.B.; Corpas, F.J. Function of S-nitrosoglutathione reductase (GSNOR) in plant development and under biotic/abiotic stress (2011), Plant Signal. Behav., 6, 789-793.
[Fontana 2019] Fontana, K.; Onukwue, N.; Sun, B.L.; Lento, C.; Ventimiglia, L.; Nikoo, S.; Gauld, J.W.; Wilson, D.J.; Mutus, B. Evidence for an allosteric S-nitrosoglutathione binding site in S-nitrosoglutathione reductase (GSNOR) (2019), Antioxidants (Basel), 8, 545 .
[Ventimiglia 2020] Ventimiglia, L.; Mutus, B. The physiological implications of S-nitrosoglutathione reductase (GSNOR) activity mediating NO signalling in plant root structures (2020), Antioxidants (Basel), 9, 1206 .
[Lindermayr 2018] Lindermayr, C. Crosstalk between reactive oxygen species and nitric oxide in plants key role of S-nitrosoglutathione reductase (2018), Free Radic. Biol. Med., 122, 110-115 .
[Zhang 2021] Zhang, L.; Song, H.; Li, B.; Wang, M.; Di, D.; Lin, X.; Kronzucker, H.J.; Shi, W.; Li, G. Induction of S-nitrosoglutathione reductase protects root growth from ammonium toxicity by regulating potassium homeostasis in Arabidopsis and rice (2021), J. Exp. Bot., 72, 4548-4564 .
[Jahnova 2019] Jahnova, J.; Luhova, L.; Petrivalsky, M. S-nitrosoglutathione reductase - the master regulator of protein S-nitrosation in plant NO signaling (2019), Plants (Basel), 8, 48 .
[Barnett 2018] Barnett, S.D.; Smith, C.R.; Ulrich, C.C.; Baker, J.E.; Buxton, I.L.O. S-Nitrosoglutathione reductase underlies the dysfunctional relaxation to nitric oxide in preterm labor (2018), Sci. Rep., 8, 5614 .